EC 2.7.8.4: serine-phosphoethanolamine synthase (BRENDA)
KEGG pathways: Glycerophospholipid metabolism

Protein:
- chicken; Gallus gallus [Rosenberg 1966, Allen 1968]

Natural substrates and products:
- CDP-ethanolamine + L-serine -> CMP + L-serine-ethanolamine phosphate; Gallus gallus [Allen 1968]
- CDP-ethanolamine + L-serine <=> CMP + L-serine-ethanolamine phosphate (biosynthesis of L-serine ethanolamine phosphate); Gallus gallus [Rosenberg 1966]

Substrates and products:
- CDP-choline and CDP-serine cannot replace CDP-ethanolamine, N-acetyl-L-serine, L-homoserine, 4-hydroxy-L-proline, 5-hydroxy-DL-lysine, 3-hydroxy-DL-glutamic acid, L-threonine, ethanolamine or 3-hydroxypropionic acid cannot replace serine; Gallus gallus [Allen 1968]
- CDP-2-amino-2-methylpropanol + L-serine -> ?; Gallus gallus [Allen 1968]
- CDP-ethanolamine + DL-alpha-methylserine -> ?; Gallus gallus [Allen 1968]
- CDP-ethanolamine + L-serine -> CMP + L-serine-ethanolamine phosphate (absolutely specific for serine, both stereoisomers are active); Gallus gallus [Allen 1968]
- CDP-ethanolamine + L-serine <=> CMP + L-serine-ethanolamine phosphate; Gallus gallus [Rosenberg 1966]
- CMP-aminoethylphosphonate + L-serine -> ?; Gallus gallus [Allen 1968]

Metals and ions:
- Co2+; Gallus gallus [Allen 1968]
- Mg2+ (bivalent cations are essential for activity, Mg2+ is most effective); Gallus gallus [Allen 1968]
- Mg2+ (requires Mg2+ ions); Gallus gallus [Rosenberg 1966]
- Mn2+; Gallus gallus [Allen 1968]

Inhibitors (-):
- iodoacetate is less effective as inhibitor, DFP is no inhibitor; Gallus gallus [Allen 1968]
- Ca2+; Gallus gallus [Allen 1968]
- CDP (strong inhibition); Gallus gallus [Allen 1968]
- CETAB (cationic detergent, strong inhibition); Gallus gallus [Rosenberg 1966]
- CMP (competitive inhibition to CDPethanolamine, non-competitive inhibition to L-serine); Gallus gallus [Allen 1968]
- Duponal (strong inhibition); Gallus gallus [Rosenberg 1966]
- iodoacetamide (1 mM, 6% remaining activity); Gallus gallus [Allen 1968]
- iodoacetate (1 mM, 42% remaining activity); Gallus gallus [Allen 1968]
- L-alanine (27-34% inhibition of the reaction); Gallus gallus [Allen 1968]
- L-homoserine (27-34% inhibition of the reaction); Gallus gallus [Allen 1968]
- L-threonine (27-34% inhibition of the reaction); Gallus gallus [Allen 1968]
- Methylmercuric bromide (0.1 mM, 6% remaining activity); Gallus gallus [Allen 1968]
- Methylmercuric iodide (0.1 mM, 3% remaining activity); Gallus gallus [Allen 1968]
- N-Acetylimidazole (10 mM, 8% remaining activity); Gallus gallus [Allen 1968]
- N-ethylmaleimide (0.2 mM, 25% remaining activity); Gallus gallus [Allen 1968]
- p-hydroxymercuribenzoate (0.1 mM, 2% remaining activity); Gallus gallus [Allen 1968]
- phenylmercuric acetate (0.1 mM, 2% remaining activity); Gallus gallus [Allen 1968]
- Shell Nonidet P-40 (strong inhibition); Gallus gallus [Rosenberg 1966]
- Sulfanilic acid (diazotized, 0.2 mM, 36% remaining activity); Gallus gallus [Allen 1968]

KM:
- 0.011 mM for CMP-aminoethylphosphonate (pH 7.0, 37°C); Gallus gallus [Allen 1968]
- 0.085 mM for CDP-ethanolamine (pH 7.0, 37°C); Gallus gallus [Allen 1968]
- 1 mM for L-serine (pH 7.0, 37°C); Gallus gallus [Allen 1968]

Specific activity:
- 0.0034 µmol/min/mg; Gallus gallus [Rosenberg 1966]

Localisation:
- microsome; Gallus gallus [Rosenberg 1966, Allen 1968]

Source tissue:
- no activity in liver, spleen, brain, oviduct, blood, and heart; Gallus gallus [Allen 1968]
- gut; Gallus gallus [Allen 1968]
- intestinal mucosa; Gallus gallus [Rosenberg 1966, Allen 1968]
- kidney; Gallus gallus [Rosenberg 1966, Allen 1968]
- pancreas; Gallus gallus [Allen 1968]

pH optimum:
- 7-7.5; Gallus gallus [Rosenberg 1966]
- 7.5; Gallus gallus [Rosenberg 1966]

pH range:
- 6.5-9; Gallus gallus [Rosenberg 1966]
- 6.5-9 (55% of maximal activity at pH 6.5, 30% of maximal activity at pH 9.0); Gallus gallus [Allen 1968]

Thermal stability:
- 37 °C (stable for 60 min); Gallus gallus [Allen 1968]
- 55 °C (heat-labile, inactivated after 15 min); Gallus gallus [Rosenberg 1966]

Stability:
- stable to freezing, aggregates on thawing; Gallus gallus [Allen 1968]

Storage:
- 0°C, stable to freezing; Gallus gallus [Allen 1968]
- 4°C, enzyme preparartion remains active; Gallus gallus [Allen 1968]

Purification:
- partial; Gallus gallus [Allen 1968]

Names used:
- SEP synthetase; Gallus gallus [Allen 1968]

References:
[Rosenberg 1966] Rosenberg, H.; Ennor, A.H. On the biosynthesis of L-serine ethanolamine phosphate in the chicken (1966), Biochim. Biophys. Acta, 115, 23-32.
[Allen 1968] Allen, A.K.; Rosenberg, H. The mechanism of action and some properties of serine ethanolamine phosphate synthetase (1968), Biochim. Biophys. Acta, 151, 504-519.